EC 3.4.24.B4: matrix metalloproteinase-13 (BRENDA) (part 10 of 13)
Reaction: proteolytic degradation of proteins

Source tissue:
- MMP-13 is expressed in osteoarthritis and rheumatoid arthritis patients, but not in normal adult tissues; Homo sapiens [Kothapalli 2010]
- MMP-13 mRNA abundance is greatly enhanced in Hdac4-deficient mice compared with wild-type or heterozygous littermates. MMP-13 staining in the tibiae of knockout mice is strongly detected in late hypertrophic chondrocytes and bone regions compared with wild-type or heterozygous mice; Mus musculus [Shimizu 2010]
- MMP-13 pattern of expression in various healthy tissues and during embryogenesis, MMP-13 expression is slightly increased in the first day post-fertilization and sharply up-regulated from 1-day postfertilization through hatching, quantitative RT-PCR analysis, overview; Ictalurus punctatus [Jiang 2010]
- MMP-13 quantitative real-time PCR expression analysis, overview; Homo sapiens [Ansell 2009]
- MMP-13 real-time PCR expression analysis, overview; Homo sapiens [Long 2010]
- MMP13 is upregulated at the breast tumor-bone interface, gene expression profiling, overview; Mus musculus [Nannuru 2010]
- Mmp13 is expressed in human neovascular membranes; Homo sapiens [Lecomte 2011]
- Mmp13 is expressed in mouse choroidal neovascular lesions induced by laser burn; Mus musculus [Lecomte 2011]
- expression analysis of MMP13 in healthy and wounded skin, overview; Mus musculus [Hattori 2009]
- ibuprofen upregulates expressions of MMP-13 both at mRNA and protein levels; Rattus norvegicus [Tsai 2010]
- immunohistochemic MMP13 expression analysis; Homo sapiens [Mak 2009]
- no MMP-13 expression in THP-1 cells, HL-60 cells, and Jurkat cells; Homo sapiens [Li 2010]
- no expression by isolated synovial fibroblasts; Homo sapiens [Leeman 2002]
- osteoblastic osteosarcoma cell line UMR 106-01, Ca2+-dependent binding in a two-step mechanism via the required specific enzyme receptor and LDL-receptor-related protein, internalization and degradation of the enzyme, also binding to fibroblastic cells; Rattus norvegicus [Barmina 1999]
- quantitative real-time PCR MMP-13 expression analysis; Homo sapiens [Tan 2009b]
- realtime RT-PCR MMP13 expression analysis, overview; Mus musculus [Lederle 2010]
- the levels of MMP-13 in gingival crevicular fluid samples are not influenced by diabetes mellitus type 2, overview; Homo sapiens [Kardesler 2010]
- A-375 cell; Homo sapiens [Meierjohann 2010]
- A-549 cell; Homo sapiens [Li 2010]
- alveolar bone; Rattus norvegicus [Leonardi 2007]
- aorta (healthy and elastase-perfused aortas. Increased MMP-13 in experimental abdominal aortic aneurysms in males compared with females, while there are no differences in aortic diameter, collagen, and MMP-13 levels in baseline males versus females, MMP-13 expression analysis, overview); Rattus norvegicus [Cho 2010]
- articular cartilage; Homo sapiens [Zhang 2010]
- astrocyte (MMP-13 is mainly produced by neurons, but also by astrocytes); Homo sapiens [Cuadrado 2009]
- astrocyte (primary); Rattus norvegicus [Lu 2009]
- basal cell carcinoma cell; Homo sapiens [Leonardi 2010]
- blood; Ictalurus punctatus [Jiang 2010]
- blood serum; Homo sapiens [Prystupa 2015]
- bone; Mus musculus, Homo sapiens, Salmo salar [Nannuru 2010, Varga 2009, Mak 2010, Wargelius 2010, Li 2011]
- bone (MMP13 is expressed by hypertrophic chondrocytes and osteoblasts in the fracture callus); Mus musculus [Behonick 2007]
- bone (enzyme is expressed during both intramembranous ossification in skull and endochondral ossification in long bones during gestation); Homo sapiens [Leeman 2002]
- bone (mRNA encoding MMP13 is present in multiple cell types involved in human fetal bone development); Homo sapiens [Li 2011]
- bone (subchondral bone, mRNA expressions of matrix metalloproteinase-13 is significantly enhanced in osteoarthritis subchondral bone osteoblasts compared to subchondral bone osteoblasts without osteoarthritis. The expression of these gene is greater in patients with severe cartilage damage than in those with mild cartilage damage); Homo sapiens [Sakao 2008]
- bone (surfaces under the ruffled borders and some clear zones of osteoclasts. MMP-13 may play an important role in the degradation of type I collagen in bone matrix, acting in concert with cathepsin K and MMP-9 produced by osteoclasts); Rattus norvegicus [Nakamura 2004]
- bone marrow; Mus musculus, Homo sapiens [Lecomte 2011]
- brain; Ictalurus punctatus [Jiang 2010]
- brain (upregulation of active MMP-13 in rat brains after 90 min of cerebral ischemia); Homo sapiens, Rattus norvegicus [Cuadrado 2009]
- breast cancer cell; Homo sapiens [Zhang 2008, Li 2011]
- breast cancer cell (expression of MMP13 in tumors); Mus musculus [Nannuru 2010]
- breast carcinoma cell; Homo sapiens [Leeman 2002, Knaeuper 1996]
- C-28/I2 cell; Homo sapiens [Hayashida 2009]
- C2C12 cell (myoblast cell line, expression of enzyme and tissue inhibitor of matrix metalloproteinase, TIMP-1, is regulated by Wnt signaling combined with bone morphogenic protein BMP-2 in osteoblastic differentiation); Mus musculus [Nakashima 2006]
- C81-61 cell (melanoma cell line); Homo sapiens [Heikkilae 2002]
- Ca9-22 cell; Homo sapiens [Tabuchi 2009]
- cartilage; Bos taurus, Homo sapiens, Mus musculus, Rattus norvegicus [Danfelter 2007, Rasheed 2009, Akhtar 2010, Borzi 2010, Cheng 2009, Varga 2009, Blaney Davidson 2009, Fortier 2010, Julovi 2010, Kimura 2009, Li 2011]
- cartilage (MMP13 is required for cartilage resorption); Mus musculus [Behonick 2007]
- cartilage (articular); Bos taurus, Homo sapiens, Canis lupus familiaris [Baragi 2009, Settle 2010]
- cartilage (articular cartilage explant model); Bos taurus [Wu 2005]
- cartilage (articular, and osteoarthritic); Homo sapiens [Schnute 2010]
- cartilage (articular, from osteoarthritis and rheumatoid arthritis patients); Homo sapiens [Li 2011]
- cartilage (femoral condyles and tibial plateaus, preferential expression of MMP-13 in the deep zone); Canis lupus familiaris [Boileau 2009]
- cartilage (from femoral condyles and tibial plateaus); Homo sapiens [Tardif 2009]
- cartilage (from knee or ankle); Homo sapiens [Long 2010]
- cartilage (nasal cartilage explant culture); Bos taurus [Heathfield 2004]
- cartilage (obtained from patients with rheumatoid arthritis and osteoarthritis. CCAAT/enhancer binding protein beta, i.e. C/EBPbeta, and MMP-13 expressions are colocalized in chondrocytes in arthritic cartilage); Homo sapiens [Hayashida 2009]
- cartilage (of knee meniscus); Rattus norvegicus [Baragi 2009]
- cartilage (osteoarthritic); Homo sapiens [Baragi 2009, Li 2009]
- cell culture (uterine smooth muscle cells); Rattus norvegicus [Barmina 1999]
- cervical carcinoma cell; Homo sapiens [Leeman 2002]
- chondrocyte; Homo sapiens, Mus musculus [Yang 2011, Blaney Davidson 2009, Li 2011, Zhang 2010]
- chondrocyte (arthritic); Homo sapiens [Julovi 2010]
- chondrocyte (articular); Homo sapiens, Mus musculus, Rattus norvegicus [Hayashida 2009, Cheng 2009, Kimura 2009, Im 2009, Long 2010]
- chondrocyte (from osteoarthritis cartilage); Homo sapiens [Rasheed 2009]
- chondrocyte (healthy and osteoarthritic, MMP-13 RT-PCR expression analysis, overview); Homo sapiens [Ahmad 2009b]
- chondrocyte (hypertrophic, enzyme expression during bone development); Mus musculus [Botos 1999]
- chondrocyte (mineralizing hypertrophic); Mus musculus [Shimizu 2010]
- chondrocyte (osteoarthritic); Homo sapiens [Tardif 2009]
- chondrocyte (osteoarthritic and non-osteoarthritic); Homo sapiens [Leeman 2002]
- chondrocyte (primary, MMP-13 real-time PCR expression analysis); Homo sapiens [Borzi 2010]
- chondrocyte interleukin-1beta-induced, osteoarthritic; Homo sapiens [Akhtar 2010]
- chondrosarcoma cell; Homo sapiens [Leeman 2002, Tan 2009a, Tan 2009b]
- chorioallantois (MMP-13 is the only enzyme whose induction and expression coincides with the onset of angiogenesis and blood vessel formation. MMP-13-positive cells appear shortly after angiogenic stimulation and then accumulate in the collagen onplant tissue. Morphologically, the chMMP-13-containing cells appear as hematopoietic cells of monocyte/macrophage lineage); Gallus gallus [Zijlstra 2004]
- Cl-66 cell (mammary tumor-derived cell line); Mus musculus [Nannuru 2010]
- colonic cancer cell; Homo sapiens [Kumamoto 2009]
- colorectal cancer cell; Homo sapiens [Kumamoto 2009]
- commercial preparation; Homo sapiens, Canis lupus familiaris [Luukkaa 2009, Boileau 2009, Tan 2009b, Naito 2012, Nara 2014b]
- commercial preparation (recombinant MMP-13); Homo sapiens [Kimura 2009]
- dental pulp; Homo sapiens [Sulkala 2004, Suri 2008]
- embryo; Ictalurus punctatus [Jiang 2010]
- epithelial cell; Homo sapiens [Tabuchi 2009]
- epithelium; Homo sapiens [Leonardi 2010]
- epithelium (epithelial cell of keratoacanthoma); Homo sapiens [Kuivanen 2006]
- femur; Mus musculus [Shimizu 2010]
- fibroblast; Homo sapiens, Mus musculus [Leeman 2002, Choi 2009, Lederle 2010]
- fibroblast (expression by fibroblasts inadult gingival and in fetal skin wounds characterized by rapid collagen remodeling and scarless healing); Homo sapiens [Toriseva 2006]
- fibroblast (rheumatoid synovial fibroblast); Homo sapiens [Engel 2005]
- fibroblast-like synoviocyte (from rheumatoid arthritis patients); Homo sapiens [Choi 2009]
- gastric ulcer (during experimental gastric ulcer healing induced by acetic acid injection MMP-3 and MMP-3 expression is increased in stromal cells of the gastric mucosa bordering the ulcer. MMP-13 RNAs are confined to the upper layers of the granulation tissue); Rattus norvegicus [Calabro 2004]
- gastric ulcer (induced by acetic acid injection); Rattus norvegicus [Calabro 2004]
- GBM-8401 cell; Homo sapiens [Li 2010]
- giant cell tumor cell; Mus musculus, Homo sapiens [Mak 2010]
- giant cell tumor cell (MMP-13 is the principal proteinase expressed by the mesenchymal stromal cells of giant cell tumor); Homo sapiens [Mak 2009]
- gill; Ictalurus punctatus [Jiang 2010]
- gingiva (from maxillary and mandibular jaws, semi-quantitative RT-PCR analysis, overview); Rattus norvegicus [Emingil 2010]
- gingival crevicular fluid; Homo sapiens [Hernandez Rios 2009, Pirhan 2009]
- gingival crevicular fluid (from healthy subjects, patients with gingivitis, and with periodontitis, immunohistochemic analysis, overview); Homo sapiens [Kardesler 2010]
- gingival epithelium (MMP-13 real-time RT-PCR expression analysis, overview); Homo sapiens [Tabuchi 2009]
- glioma cell; Homo sapiens [Lu 2010]
- HCT-116 cell; Homo sapiens [Kumamoto 2009]
- head and neck squamous cell carcinoma cell line; Homo sapiens [Ansell 2009, Li 2011]
- head kidney; Ictalurus punctatus [Jiang 2010]
- heart; Ictalurus punctatus [Jiang 2010]
- Hep-G2 cell; Homo sapiens [Li 2010]
- HFOB 1.19 cell (fetal osteoblasts); Homo sapiens [Mak 2010]
- HIG-82 cell (a synoviocyte cell line); Oryctolagus cuniculus [Achari 2009]
- HNSCC cell; Homo sapiens [Leivonen 2006]
- HT-1080 cell (fibrosaocoma cell line); Homo sapiens [Heikkilae 2002]
- Huh-7 cell; Homo sapiens [Li 2010]
- IMCD-3 cell; Mus musculus [Mukhin 2006]
- immature ovarian follicle (expression of MMP-13 increases following the gonadotropin surge. MMP-13 is localized to granulosal and thecal layers); Bos taurus [Bakke 2004]
- intestine; Ictalurus punctatus [Jiang 2010]
- JJ012 cell; Homo sapiens [Tan 2009b]
- JJ012 cell (a chondrosarcoma cell line); Homo sapiens [Tan 2009a]
- kerathoacanthoma cell; Homo sapiens [Kuivanen 2006]
- keratocyst (from keratocyst odontogenic tumours, stromal tissue and mesenchymal cells, distribution of MMP-13 expression, overview); Homo sapiens [Leonardi 2010]
- kidney; Homo sapiens [Li 2011]
- KMST-6 cell; Homo sapiens [Leeman 2002]
- liver; Ictalurus punctatus [Jiang 2010]
- liver (scar-associated macrophages are a major source of hepatic matrix metalloproteinase-13); Mus musculus [Fallowfield 2007]
- LS-174T cell; Homo sapiens [Kumamoto 2009]
- mandible (MMP-13 expression in the tissues around in vivo developing oral sulcus at E11, 12, and 13, immunohistochemic analysis); Mus musculus [Fukui 2010]
- MC3T3-E1 cell; Mus musculus [Varga 2009, Yang 2009]
- melan-a Hm cell; Mus musculus [Meierjohann 2010]
- melanocyte; Mus musculus, Homo sapiens [Meierjohann 2010]
- melanoma cell; Homo sapiens, Mus musculus [Leeman 2002, Meierjohann 2010]
- melanoma cell (cutaneous malignant melanoma); Homo sapiens [Corte 2006]
- meniscus; Canis lupus familiaris [Boileau 2009]
- muscle; Ictalurus punctatus [Jiang 2010]
- NCI-H1299 cell; Homo sapiens [Li 2010]
- NCI-N87 cell; Homo sapiens [Li 2010]
- neuron (MMP-13 is mainly produced by neurons, but also by atrocytes); Homo sapiens [Cuadrado 2009]
- neuron (MMP-13 is mainly produced by neurons, but also by oligodendrocytes); Rattus norvegicus [Cuadrado 2009]
- notochord; Salmo salar [Wargelius 2010]
- oligodendrocyte (MMP-13 is mainly produced by neurons, but also by oligodendrocytes); Rattus norvegicus [Cuadrado 2009]
- osteoblast; Homo sapiens, Rattus norvegicus, Mus musculus [Leeman 2002, Leonardi 2007, Varga 2009, Selvamurugan 2009, Shimizu 2010]
- osteoblast (enzyme expression during bone development); Mus musculus [Botos 1999]
- osteoblast (primary); Mus musculus [Yang 2009]
- osteophyte; Canis lupus familiaris [Boileau 2009]
- osteosarcoma cell (overexpression of MMP13); Mus musculus, Homo sapiens [Ma 2009]
- ovary; Ictalurus punctatus [Jiang 2010]
- periodontal ligament; Rattus norvegicus, Homo sapiens [Leonardi 2007, Ziegler 2010]
- periosteum (enzyme expression during bone development); Mus musculus [Botos 1999]
- perivascular cell (MMP-13 in perivascular cells may be involved in removal of cartilage matrix proteins such as type II collagen and aggrecan); Rattus norvegicus [Nakamura 2004]
- RAW-264.7 cell; Mus musculus [Mak 2010]

References:
[Heikkilae 2002] Heikkilae, P.; Teronen, O.; Moilanen, M.; Konttinen, Y.T.; Hanemaaijer, R.; Laitinen, M.; Maisi, P.; van der Pluijm, G.; Bartlett, J.D.; Salo, T.; Sorsa, T. Bisphosphonates inhibit stromelysin-1 (MMP-3), matrix metalloelastase (MMP-12), collagenase-3 (MMP-13) and enamelysin (MMP-20), but not urokinase-type plasminogen activator, and diminish invasion and migration of human malignant and endothelial cell lines (2002), Anticancer Drugs, 13, 245-254.
[Leeman 2002] Leeman, M.F.; Curran, S.; Murray, G.I. The structure, regulation, and function of human matrix metalloproteinase-13 (2002), Crit. Rev. Biochem. Mol. Biol., 37, 149-166.
[Knaeuper 1996] Knaeuper, V.; Lopez-Otin, C.; Smith, B.; Knight, G.; Murphy, G. Biochemical characterization of human collagenase-3 (1996), J. Biol. Chem., 271, 1544-1550.
[Barmina 1999] Barmina, O.Y.; Walling, H.W.; Fiacco, G.J.; Freije, J.M.; Lopez-Otin, C.; Jeffrey, J.J.; Partridge, N.C. Collagenase-3 binds to a specific receptor and requires the low density lipoprotein receptor-related protein for internalization (1999), J. Biol. Chem., 274, 30087-30093.
[Botos 1999] Botos, I.; Meyer, E.; Swanson, S.M.; Lemaitre, V.; Eeckhout, Y.; Meyer, E.F. Structure of recombinant mouse collagenase-3 (MMP-13) (1999), J. Mol. Biol., 292, 837-844.
[Bakke 2004] Bakke, L.J.; Li, Q.; Cassar, C.A.; Dow, M.P.; Pursley, J.R.; Smith, G.W. Gonadotropin surge-induced differential upregulation of collagenase-1 (MMP-1) and collagenase-3 (MMP-13) mRNA and protein in bovine preovulatory follicles (2004), Biol. Reprod., 71, 605-612.
[Wu 2005] Wu, J.; Rush, T.S.; Hotchandani, R.; Du, X.; Geck, M.; Collins, E.; Xu, Z.B.; Skotnicki, J.; Levin, J.I.; Lovering, F.E. Identification of potent and selective MMP-13 inhibitors (2005), Bioorg. Med. Chem. Lett., 15, 4105-4109.
[Nakamura 2004] Nakamura, H.; Sato, G.; Hirata, A.; Yamamoto, T. Immunolocalization of matrix metalloproteinase-13 on bone surface under osteoclasts in rat tibia (2004), Bone, 34, 48-56.
[Engel 2005] Engel, C.K.; Pirard, B.; Schimanski, S.; Kirsch, R.; Habermann, J.; Klingler, O.; Schlotte, V.; Weithmann, K.U.; Wendt, K.U. Structural basis for the highly selective inhibition of MMP-13 (2005), Chem. Biol., 12, 181-189.
[Sulkala 2004] Sulkala, M.; Paeaekkoenen, V.; Larmas, M.; Salo, T.; Tjaederhane, L. Matrix metalloproteinase-13 (MMP-13, collagenase-3) is highly expressed in human tooth pulp (2004), Connect. Tissue Res., 45, 231-237.
[Calabro 2004] Calabro, A.; Grappone, C.; Pellegrini, G.; Evangelista, S.; Tramontana, M.; Schuppan, D.; Herbst, H.; Milani, S. Spatial and temporal pattern of expression of interstitial collagenase, stromelysin/transin, gelatinase A, and TIMP-1 during experimental gastric ulcer healing (2004), Digestion, 70, 127-138.
[Nakashima 2006] Nakashima, A.; Tamura, M. Regulation of matrix metalloproteinase-13 and tissue inhibitor of matrix metalloproteinase-1 gene expression by WNT3A and bone morphogenetic protein-2 in osteoblastic differentiation (2006), Front. Biosci., 11, 1667-1678.
[Corte 2006] Corte, M.D.; Gonzalez, L.O.; Corte, M.G.; Quintela, I.; Pidal, I.; Bongera, M.; Vizoso, F. Collagenase-3 (MMP-13) expression in cutaneous malignant melanoma (2006), Int. J. Biol. Markers, 20, 242-248.
[Zijlstra 2004] Zijlstra, A.; Aimes, R.T.; Zhu, D.; Regazzoni, K.; Kupriyanova, T.; Seandel, M.; Deryugina, E.I.; Quigley, J.P. Collagenolysis-dependent angiogenesis mediated by matrix metalloproteinase-13 (collagenase-3) (2004), J. Biol. Chem., 279, 27633-27645.
[Heathfield 2004] Heathfield, T.F.; Oennerfjord, P.; Dahlberg, L.; Heinegard, D. Cleavage of fibromodulin in cartilage explants involves removal of the N-terminal tyrosine sulfate-rich region by proteolysis at a site that is sensitive to matrix metalloproteinase-13 (2004), J. Biol. Chem., 279, 6286-6295.
[Toriseva 2006] Toriseva, M.J.; Ala-Aho, R.; Karvinen, J.; Baker, A.H.; Marjomaeki, V.S.; Heino, J.; Kaehaeri, V.M. Collagenase-3 (MMP-13) enhances remodeling of three-dimensional collagen and promotes survival of human skin fibroblasts (2006), J. Invest. Dermatol., 127, 49-59.
[Kuivanen 2006] Kuivanen, T.T.; Jeskanen, L.; Kylloenen, L.; Impola, U.; Saarialho-Kere, U.K. Transformation-specific matrix metalloproteinases, MMP-7 and MMP-13, are present in epithelial cells of keratoacanthomas (2006), Mod. Pathol., 19, 1203-1212.
[Leonardi 2007] Leonardi, R.; Talic, N.F.; Loreto, C. MMP-13 (collagenase 3) immunolocalisation during initial orthodontic tooth movement in rats (2007), Acta Histochem., 109, 215-220.
[Suri 2008] Suri, L.; Damoulis, P.D.; Le, T.; Gagari, E. Expression of MMP-13 (collagenase-3) in long-term cultures of human dental pulp cells (2008), Arch. Oral Biol., 53, 791-799.
[Danfelter 2007] Danfelter, M.; Oennerfjord, P.; Heinegard, D. Fragmentation of proteins in cartilage treated with interleukin-1: Specific cleavage of type IX collagen by matrix metalloproteinase 13 releases the NC4 domain (2007), J. Biol. Chem., 282, 36933-36941.
[Fallowfield 2007] Fallowfield, J.A.; Mizuno, M.; Kendall, T.J.; Constandinou, C.M.; Benyon, R.C.; Duffield, J.S.; Iredale, J.P. Scar-associated macrophages are a major source of hepatic matrix metalloproteinase-13 and facilitate the resolution of murine hepatic fibrosis (2007), J. Immunol., 178, 5288-5295.
[Mukhin 2006] Mukhin, Y.V.; Gooz, M.; Raymond, J.R.; Garnovskaya, M.N. Collagenase-2 and -3 mediate epidermal growth factor receptor transactivation by bradykinin B2 receptor in kidney cells (2006), J. Pharmacol. Exp. Ther., 318, 1033-1043.
[Leivonen 2006] Leivonen, S.K.; Ala-Aho, R.; Koli, K.; Grenman, R.; Peltonen, J.; Kaehaeri, V.M. Activation of Smad signaling enhances collagenase-3 (MMP-13) expression and invasion of head and neck squamous carcinoma cells (2006), Oncogene, 25, 2588-2600.
[Behonick 2007] Behonick, D.J.; Xing, Z.; Lieu, S.; Buckley, J.M.; Lotz, J.C.; Marcucio, R.S.; Werb, Z.; Miclau, T.; Colnot, C. Role of matrix metalloproteinase 13 in both endochondral and intramembranous ossification during skeletal regeneration (2007), PLoS ONE, 2, e1150.
[Zhang 2008] Zhang, B.; Cao, X.; Liu, Y.; Cao, W.; Zhang, F.; Zhang, S.; Li, H.; Ning, L.; Fu, L.; Niu, Y.; Niu, R.; Sun, B.; Hao, X. Tumor-derived matrix metalloproteinase-13 (MMP-13) correlates with poor prognoses of invasive breast cancer (2008), BMC Cancer, 8, 83.
[Cuadrado 2009] Cuadrado, E.; Rosell, A.; Borrell-Pages, M.; Garcia-Bonilla, L.; Hernandez-Guillamon, M.; Ortega-Aznar, A.; Montaner, J. Matrix metalloproteinase-13 is activated and is found in the nucleus of neural cells after cerebral ischemia (2009), J. Cereb. Blood Flow Metab., 29, 398-410.
[Sakao 2008] Sakao, K.; Takahashi, K.A.; Mazda, O.; Arai, Y.; Tonomura, H.; Inoue, A.; Saito, M.; Fujioka, M.; Takamiya, H.; Imanishi, J.; Kubo, T. Enhanced expression of interleukin-6, matrix metalloproteinase-13, and receptor activator of NF-kappaB ligand in cells derived from osteoarthritic subchondral bone (2008), J. Orthop. Sci., 13, 202-210.
[Luukkaa 2009] Luukkaa, H.; Klemi, P.; Leivo, I.; Maekitie, A.A.; Irish, J.; Gilbert, R.; Perez-Ordonez, B.; Hirsimaeki, P.; Vahlberg, T.; Kivisaari, A.; Kaehaeri, V.M.; Grenman, R. Expression of matrix metalloproteinase-1, -7, -9, -13, Ki-67, and HER-2 in epithelial-myoepithelial salivary gland cancer (2009), Head Neck, 32, 1019-1027.
[Tsai 2010] Tsai, W.C.; Hsu, C.C.; Chang, H.N.; Lin, Y.C.; Lin, M.S.; Pang, J.H. Ibuprofen upregulates expressions of matrix metalloproteinase-1, -8, -9, and -13 without affecting expressions of types I and III collagen in tendon cells (2010), J. Orthop. Res., 28, 487-491.
[Ansell 2009] Ansell, A.; Jerhammar, F.; Ceder, R.; Grafstroem, R.; Grenman, R.; Roberg, K. Matrix metalloproteinase-7 and -13 expression associate to cisplatin resistance in head and neck cancer cell lines (2009), Oral Oncol., 45, 866-871.
[Hattori 2009] Hattori, N.; Mochizuki, S.; Kishi, K.; Nakajima, T.; Takaishi, H.; DArmiento, J.; Okada, Y. MMP-13 plays a role in keratinocyte migration, angiogenesis, and contraction in mouse skin wound healing (2009), Am. J. Pathol., 175, 533-546.
[Fukui 2010] Fukui, T.; Suga, T.; Iida, R.H.; Morito, M.; Luan, X.; Diekwisch, T.G.; Nakamura, Y.; Yamane, A. BMP-2 regulates the formation of oral sulcus in mouse tongue by altering the balance between TIMP-1 and MMP-13 (2010), Anat. Rec. (Hoboken), 293, 1408-1415.
[Emingil 2010] Emingil, G.; Afacan, B.; Tervahartiala, T.; Toez, H.; Atilla, G.; Sorsa, T. GCF and serum myeloperoxidase and matrix metalloproteinase-13 levels in renal transplant patients (2010), Arch. Oral Biol., 55, 719-727.
[Choi 2009] Choi, H.M.; Lee, Y.A.; Lee, S.H.; Hong, S.J.; Hahm, D.H.; Choi, S.Y.; Yang, H.I.; Yoo, M.C.; Kim, K.S. Adiponectin may contribute to synovitis and joint destruction in rheumatoid arthritis by stimulating vascular endothelial growth factor, matrix metalloproteinase-1, and matrix metalloproteinase-13 expression in fibroblast-like synoviocytes more than proinflammatory mediators (2009), Arthritis Res. Ther., 11, R161.
[Boileau 2009] Boileau, C.; Martel-Pelletier, J.; Caron, J.; Msika, P.; Guillou, G.B.; Baudouin, C.; Pelletier, J.P. Protective effects of total fraction of avocado/soybean unsaponifiables on the structural changes in experimental dog osteoarthritis: inhibition of nitric oxide synthase and matrix metalloproteinase-13 (2009), Arthritis Res. Ther., 11, R41.
[Rasheed 2009] Rasheed, Z.; Anbazhagan, A.N.; Akhtar, N.; Ramamurthy, S.; Voss, F.R.; Haqqi, T.M. Green tea polyphenol epigallocatechin-3-gallate inhibits advanced glycation end product-induced expression of tumor necrosis factor-alpha and matrix metalloproteinase-13 in human chondrocytes (2009), Arthritis Res. Ther., 11, R71.
[Baragi 2009] Baragi, V.M.; Becher, G.; Bendele, A.M.; Biesinger, R.; Bluhm, H.; Boer, J.; Deng, H.; Dodd, R.; Essers, M.; Feuerstein, T. et al. A new class of potent matrix metalloproteinase 13 inhibitors for potential treatment of osteoarthritis: Evidence of histologic and clinical efficacy without musculoskeletal toxicity in rat models (2009), Arthritis Rheum., 60, 2008-2018.
[Hayashida 2009] Hayashida, M.; Okazaki, K.; Fukushi, J.; Sakamoto, A.; Iwamoto, Y. CCAAT/enhancer binding protein beta mediates expression of matrix metalloproteinase 13 in human articular chondrocytes in inflammatory arthritis (2009), Arthritis Rheum., 60, 708-716.
[Akhtar 2010] Akhtar, N.; Rasheed, Z.; Ramamurthy, S.; Anbazhagan, A.N.; Voss, F.R.; Haqqi, T.M. MicroRNA-27b regulates the expression of matrix metalloproteinase 13 in human osteoarthritis chondrocytes (2010), Arthritis Rheum., 62, 1361-1371.
[Borzi 2010] Borzi, R.M.; Olivotto, E.; Pagani, S.; Vitellozzi, R.; Neri, S.; Battistelli, M.; Falcieri, E.; Facchini, A.; Flamigni, F.; Penzo, M.; Platano, D.; Santi, S.; Facchini, A.; Marcu, K.B. Matrix metalloproteinase 13 loss associated with impaired extracellular matrix remodeling disrupts chondrocyte differentiation by concerted effects on multiple regulatory factors (2010), Arthritis Rheum., 62, 2370-2381.
[Settle 2010] Settle, S.; Vickery, L.; Nemirovskiy, O.; Vidmar, T.; Bendele, A.; Messing, D.; Ruminski, P.; Schnute, M.; Sunyer, T. Cartilage degradation biomarkers predict efficacy of a novel highly selective matrix metalloproteinase 13 inhibitor in a dog model of osteoarthritis: Multivariate analysis confirmed that modulation of type II collagen aggrecan degradation peptides paralle (2010), Arthritis Rheum., 62, 3006-3015.
[Cheng 2009] Cheng, C.; Tempel, D.; van Haperen, R.; van Damme, L.; Alguer, M.; Krams, R.; de Crom, R. Activation of MMP8 and MMP13 by angiotensin II correlates to severe intra-plaque hemorrhages and collagen breakdown in atherosclerotic lesions with a vulnerable phenotype (2009), Atherosclerosis, 204, 26-33.
[Lu 2010] Lu, D.Y.; Leung, Y.M.; Cheung, C.W.; Chen, Y.R.; Wong, K.L. Glial cell line-derived neurotrophic factor induces cell migration and matrix metalloproteinase-13 expression in glioma cells (2010), Biochem. Pharmacol., 80, 1201-1209.
[Achari 2009] Achari, Y.; Lu, T.; Katzenellenbogen, B.S.; Hart, D.A. Distinct roles for AF-1 and -2 of ER-alpha in regulation of MMP-13 promoter activity (2009), Biochim. Biophys. Acta, 1792, 211-220.
[Li 2009] Li, W.; Hu, Y.; Li, J.; Thomason, J.R.; DeVincentis, D.; Du, X.; Wu, J.; Hotchandani, R.; Rush, T.S.; Skotnicki, J.S.; Tam, S.; Chockalingam, P.S.; Morris, E.A.; Levin, J.I. 3,4-Disubstituted benzofuran P1 MMP-13 inhibitors: optimization of selectivity and reduction of protein binding (2009), Bioorg. Med. Chem. Lett., 19, 4546-4550.
[Schnute 2010] Schnute, M.E.; OBrien, P.M.; Nahra, J.; Morris, M.; Howard Roark, W.; Hanau, C.E.; Ruminski, P.G.; Scholten, J.A.; Fletcher, T.R.; Hamper, B.C.; Carroll, J.N.; Patt, W.C.; Shieh, H.S.; Collins, B.; Pavlovsky, A.G.; Palmquist, K.E.; Aston, K.W.; Hitchcock, J.; Rogers, M.D.; McDonald, J.; Johnson, A.R.; Munie, G.E. Discovery of (pyridin-4-yl)-2H-tetrazole as a novel scaffold to identify highly selective matrix metalloproteinase-13 inhibitors for the treatment of osteoarthritis (2010), Bioorg. Med. Chem. Lett., 20, 576-580.
[Ziegler 2010] Ziegler, N.; Alonso, A.; Steinberg, T.; Woodnutt, D.; Kohl, A.; Muessig, E.; Schulz, S.; Tomakidi, P. Mechano-transduction in periodontal ligament cells identifies activated states of MAP-kinases p42/44 and p38-stress kinase as a mechanism for MMP-13 expression (2010), BMC Cell Biol., 11, 10.
[Tardif 2009] Tardif, G.; Hum, D.; Pelletier, J.; Duval, N.; Martel-Pelletier, J. Regulation of the IGFBP-5 and MMP-13 genes by the microRNAs miR-140 and miR-27a in human osteoarthritic chondrocytes (2009), BMC Musculoskelet. Disord., 10, 148.
[Mak 2009] Mak, I.W.; Cowan, R.W.; Popovic, S.; Colterjohn, N.; Singh, G.; Ghert, M. Upregulation of MMP-13 via Runx2 in the stromal cell of Giant Cell Tumor of bone (2009), Bone, 45, 377-386.
[Ma 2009] Ma, O.; Cai, W.W.; Zender, L.; Dayaram, T.; Shen, J.; Herron, A.J.; Lowe, S.W.; Man, T.K.; Lau, C.C.; Donehower, L.A. MMP13, Birc2 (cIAP1), and Birc3 (cIAP2), amplified on chromosome 9, collaborate with p53 deficiency in mouse osteosarcoma progression (2009), Cancer Res., 69, 2559-2567.
[Nannuru 2010] Nannuru, K.C.; Futakuchi, M.; Varney, M.L.; Vincent, T.M.; Marcusson, E.G.; Singh, R.K. Matrix metalloproteinase (MMP)-13 regulates mammary tumor-induced osteolysis by activating MMP9 and transforming growth factor-beta signaling at the tumor-bone interface (2010), Cancer Res., 70, 3494-3504.
[Tan 2009a] Tan, T.W.; Yang, W.H.; Lin, Y.T.; Hsu, S.F.; Li, T.M.; Kao, S.T.; Chen, W.C.; Fong, Y.C.; Tang, C.H. Cyr61 increases migration and MMP-13 expression via alphavbeta3 integrin, FAK, ERK and AP-1-dependent pathway in human chondrosarcoma cells (2009), Carcinogenesis, 30, 258-268.
[Lederle 2010] Lederle, W.; Hartenstein, B.; Meides, A.; Kunzelmann, H.; Werb, Z.; Angel, P.; Mueller, M.M. MMP13 as a stromal mediator in controlling persistent angiogenesis in skin carcinoma (2010), Carcinogenesis, 31, 1175-1184.
[Lecomte 2011] Lecomte, J.; Louis, K.; Detry, B.; Blacher, S.; Lambert, V.; Bekaert, S.; Munaut, C.; Paupert, J.; Blaise, P.; Foidart, J.M.; Rakic, J.M.; Krane, S.M.; Noel, A. Bone marrow-derived mesenchymal cells and MMP13 contribute to experimental choroidal neovascularization (2011), Cell. Mol. Life Sci., 68, 677-686.
[Jiang 2010] Jiang, Y.; Abernathy, J.W.; Peatman, E.; Liu, H.; Wang, S.; Xu, D.H.; Kucuktas, H.; Klesius, P.; Liu, Z. Identification and characterization of matrix metalloproteinase-13 sequence structure and expression during embryogenesis and infection in channel catfish (Ictalurus punctatus) (2010), Dev. Comp. Immunol., 34, 590-597.
[Varga 2009] Varga, F.; Rumpler, M.; Spitzer, S.; Karlic, H.; Klaushofer, K. Osteocalcin attenuates T3- and increases vitamin D3-induced expression of MMP-13 in mouse osteoblasts (2009), Endocr. J., 56, 441-450.
[Selvamurugan 2009] Selvamurugan, N.; Shimizu, E.; Lee, M.; Liu, T.; Li, H.; Partridge, N.C. Identification and characterization of Runx2 phosphorylation sites involved in matrix metalloproteinase-13 promoter activation (2009), FEBS Lett., 583, 1141-1146.
[Mak 2010] Mak, I.W.; Seidlitz, E.P.; Cowan, R.W.; Turcotte, R.E.; Popovic, S.; Wu, W.C.; Singh, G.; Ghert, M. Evidence for the role of matrix metalloproteinase-13 in bone resorption by giant cell tumor of bone (2010), Hum. Pathol., 41, 1320-1329.
[Kumamoto 2009] Kumamoto, K.; Fujita, K.; Kurotani, R.; Saito, M.; Unoki, M.; Hagiwara, N.; Shiga, H.; Bowman, E.D.; Yanaihara, N.; Okamura, S.; Nagashima, M.; Miyamoto, K.; Takenoshita, S.; Yokota, J.; Harris, C.C. ING2 is upregulated in colon cancer and increases invasion by enhanced MMP13 expression (2009), Int. J. Cancer, 125, 1306-1315.
[Yang 2011] Yang, L.; Guo, A.; Gu, J.C. c-Jun N-terminal kinase and nuclear factor kappaB mediate nitric oxide-induced expression of matrix metalloproteinase-13 (2011), Int. Orthop., 35, 1261-1266.
[Wargelius 2010] Wargelius, A.; Fjelldal, P.; Grini, A.; Gil-Martens, L.; Kvamme, B.; Hansen, T. MMP-13 (Matrix MetalloProteinase 13) expression might be an indicator for increased ECM remodeling and early signs of vertebral compression in farmed Atlantic salmon (Salmo salar L.) (2010), J. Appl. Ichthyol., 26, 366-371.
[Yang 2009] Yang, C.M.; Hsieh, H.L.; Yao, C.C.; Hsiao, L.D.; Tseng, C.P.; Wu, C.B. Protein kinase C-delta transactivates platelet-derived growth factor receptor-alpha in mechanical strain-induced collagenase 3 (matrix metalloproteinase-13) expression by osteoblast-like cells (2009), J. Biol. Chem., 284, 26040-26050.
[Shimizu 2010] Shimizu, E.; Selvamurugan, N.; Westendorf, J.J.; Olson, E.N.; Partridge, N.C. HDAC4 represses matrix metalloproteinase-13 transcription in osteoblastic cells, and parathyroid hormone controls this repression (2010), J. Biol. Chem., 285, 9616-9626.
[Tan 2009b] Tan, T.W.; Lai, C.H.; Huang, C.Y.; Yang, W.H.; Chen, H.T.; Hsu, H.C.; Fong, Y.C.; Tang, C.H. CTGF enhances migration and MMP-13 up-regulation via alphanybeta3 integrin, FAK, ERK, and NF-kappaB-dependent pathway in human chondrosarcoma cells (2009), J. Cell. Biochem., 107, 345-356.
[Lu 2009] Lu, D.Y.; Yu, W.H.; Yeh, W.L.; Tang, C.H.; Leung, Y.M.; Wong, K.L.; Chen, Y.F.; Lai, C.H.; Fu, W.M. Hypoxia-induced matrix metalloproteinase-13 expression in astrocytes enhances permeability of brain endothelial cells (2009), J. Cell. Physiol., 220, 163-173.
[Hernandez Rios 2009] Hernandez Rios, M.; Sorsa, T.; Obregon, F.; Tervahartiala, T.; Valenzuela, M.A.; Pozo, P.; Dutzan, N.; Lesaffre, E.; Molas, M.; Gamonal, J. Proteolytic roles of matrix metalloproteinase (MMP)-13 during progression of chronic periodontitis: initial evidence for MMP-13/MMP-9 activation cascade (2009), J. Clin. Periodontol., 36, 1011-1017.
[Pirhan 2009] Pirhan, D.; Atilla, G.; Emingil, G.; Tervahartiala, T.; Sorsa, T.; Berdeli, A. MMP-13 promoter polymorphisms in patients with chronic periodontitis: effects on GCF MMP-13 levels and outcome of periodontal therapy (2009), J. Clin. Periodontol., 36, 474-481.
[Blaney Davidson 2009] Blaney Davidson, E.N.; Remst, D.F.; Vitters, E.L.; van Beuningen, H.M.; Blom, A.B.; Goumans, M.J.; van den Berg, W.B.; van der Kraan, P.M. Increase in ALK1/ALK5 ratio as a cause for elevated MMP-13 expression in osteoarthritis in humans and mice (2009), J. Immunol., 182, 7937-7945.
[Fortier 2010] Fortier, L.A.; Motta, T.; Greenwald, R.A.; Divers, T.J.; Mayr, K.G. Synoviocytes are more sensitive than cartilage to the effects of minocycline and doxycycline on IL-1alpha and MMP-13-induced catabolic gene responses (2010), J. Orthop. Res., 28, 522-528.
[Julovi 2010] Julovi, S.M.; Ito, H.; Nishitani, K.; Jackson, C.J.; Nakamura, T. Hyaluronan inhibits matrix metalloproteinase-13 in human arthritic chondrocytes via CD44 and P38 (2010), J. Orthop. Res., 29, 258-264.
[Tabuchi 2009] Tabuchi, S.; Sakuta, T.; Oyama, T.; Tokuda, M.; Tatsuyama, S.; Kajihara, T.; Nagaoka, S.; Beppu, M.; Sugihara, K.; Ikebe, T.; Shirasuna, K.; Torii, M. Runt-related gene 2 is involved in the inhibition of matrix metalloproteinase-13 expression by roxithromycin in human gingival epithelial cell cultures (2009), J. Periodontal Res., 44, 283-288.
[Kimura 2009] Kimura, H.; Yukitake, H.; Suzuki, H.; Tajima, Y.; Gomaibashi, K.; Morimoto, S.; Funabashi, Y.; Yamada, K.; Takizawa, M. The chondroprotective agent ITZ-1 inhibits interleukin-1beta-induced matrix metalloproteinase-13 production and suppresses nitric oxide-induced chondrocyte death (2009), J. Pharmacol. Sci., 110, 201-211.
[Li 2011] Li, J.J.; Johnson, A.R. Selective MMP13 inhibitors (2011), Med. Res. Rev., 31, 863-894.
[Im 2009] Im, H.; Sharrocks, A.; Lin, X.; Yan, D.; Kim, J.; Van Wijnen, A.; Hipskind, R. Basic fibroblast growth factor induces matrix metalloproteinase-13 via eRK MAP kinase-altered phosphorylation and sumoylation of Elk-1 in human adult articular chondrocytes (2009), Open Access Rheumatol., 1, 151-161.
[Kardesler 2010] Kardesler, L.; Biyikoglu, B.; Cetinkalp, S.; Pitkala, M.; Sorsa, T.; Buduneli, N. Crevicular fluid matrix metalloproteinase-8, -13, and TIMP-1 levels in type 2 diabetics (2010), Oral Dis., 16, 476-481.
[Leonardi 2010] Leonardi, R.; Matthews, J.B.; Caltabiano, R.; Greco, M.; Lombardo, C.; Loreto, C.; Santarelli, A.; Muzio, L.L. MMP-13 expression in keratocyst odontogenic tumour associated with NBCCS and sporadic keratocysts (2010), Oral Dis., 16, 795-800.
[Ahmad 2009b] Ahmad, R.; El Mabrouk, M.; Sylvester, J.; Zafarullah, M. Human osteoarthritic chondrocytes are impaired in matrix metalloproteinase-13 inhibition by IFN-gamma due to reduced IFN-gamma receptor levels (2009), Osteoarthritis Cartilage, 17, 1049-1055.
[Long 2010] Long, D.L.; Loeser, R.F. p38gamma mitogen-activated protein kinase suppresses chondrocyte production of MMP-13 in response to catabolic stimulation (2010), Osteoarthritis Cartilage, 18, 1203-1210.
[Kothapalli 2010] Kothapalli, R.; Khan, A.M.; Basappa, A.M.; Gopalsamy, A.; Chong, Y.S.; Annamalai, L. Cheminformatics-based drug design approach for identification of inhibitors targeting the characteristic residues of MMP-13 hemopexin domain (2010), PLoS ONE, 5, e12494.
[Cho 2010] Cho, B.S.; Roelofs, K.J.; Ford, J.W.; Henke, P.K.; Upchurch, G.R. Decreased collagen and increased matrix metalloproteinase-13 in experimental abdominal aortic aneurysms in males compared with females (2010), Surgery, 147, 258-267.
[Li 2010] Li, C.H.; Cheng, Y.W.; Liao, P.L.; Yang, Y.T.; Kang, J.J. Chloramphenicol causes mitochondrial stress, decreases ATP biosynthesis, induces matrix metalloproteinase-13 expression, and solid-tumor cell invasion (2010), Toxicol. Sci., 116, 140-150.
[Zhang 2010] Zhang, L.; Yang, M.; Yang, D.; Cavey, G.; Davidson, P.; Gibson, G. Molecular interactions of MMP-13 C-terminal domain with chondrocyte proteins (2010), Connect. Tissue Res., 51, 230-239.
[Meierjohann 2010] Meierjohann, S.; Hufnagel, A.; Wende, E.; Kleinschmidt, M.A.; Wolf, K.; Friedl, P.; Gaubatz, S.; Schartl, M. MMP13 mediates cell cycle progression in melanocytes and melanoma cells: in vitro studies of migration and proliferation (2010), Mol. Cancer, 9, 201.
[Naito 2012] Naito, S.; Takahashi, T.; Onoda, J.; Yamauchi, A.; Kawai, T.; Kishino, J.; Yamane, S.; Fujii, I.; Fukui, N.; Numata, Y. Development of a neutralizing antibody specific for the active form of matrix metalloproteinase-13 (2012), Biochemistry, 51, 8877-8884.
[Nara 2014b] Nara, H.; Sato, K.; Naito, T.; Mototani, H.; Oki, H.; Yamamoto, Y.; Kuno, H.; Santou, T.; Kanzaki, N.; Terauchi, J.; Uchikawa, O.; Kori, M. Discovery of novel, highly potent, and selective quinazoline-2-carboxamide-based matrix metalloproteinase (MMP)-13 inhibitors without a zinc binding group using a structure-based design approach (2014), J. Med. Chem., 57, 8886-8902.
[Prystupa 2015] Prystupa, A.; Szpetnar, M.; Boguszewska-Czubara, A.; Grzybowski, A.; Sak, J.; Zaluska, W. Activity of MMP1 and MMP13 and amino acid metabolism in patients with alcoholic liver cirrhosis (2015), Med. Sci. Monit., 21, 1008-1014 .